A biosynthetic gene cluster
Organism: Salinispora tropica CNB-440 (NCBI taxon 369723)
Biosynthetic class: NRPS, Type I; PKS, Enediyne type I
Locus: CP000667.1, positions 3027087-3086780. Evidence linking the locus to the compound: Enzymatic assays
Annotation: completeness complete, quality questionable.

Genes, in cluster order
- Strop_2691 (ABP55135.1): hypothetical protein
- Strop_2692 (ABP55136.1): transcriptional regulator
- Strop_2693 (ABP55137.1): transcriptional regulator, AraC family. predicted role: regulatory
- Strop_2694 (ABP55138.1): cytochrome P450. predicted role: biosynthetic, additional; domains p450
- Strop_2695 (ABP55139.1): flavin reductase domain protein, FMN-binding. predicted role: biosynthetic, additional
- Strop_2696 (ABP55140.1): hypothetical protein
- Strop_2697 (ABP55141.1): beta-ketoacyl synthase. predicted role: biosynthetic; domain order PKS_KS(Enediyne-KS) - PKS_AT - PKS_KR - PKS_DH
- Strop_2698 (ABP55142.1): hypothetical protein
- Strop_2699 (ABP55143.1): ASPIC/UnbV domain protein
- Strop_2700 (ABP55144.1): protein of unknown function DUF1702
- Strop_2701 (ABP55145.1): protein of unknown function DUF1702
- Strop_2702 (ABP55146.1): NAD-dependent epimerase/dehydratase. predicted role: biosynthetic, additional; domain order NAD_binding_4
- Strop_2703 (ABP55147.1): alkylhydroperoxidase like protein, AhpD family
- Strop_2704 (ABP55148.1): glucose-methanol-choline oxidoreductase. predicted role: biosynthetic, additional; domains DAO
- Strop_2705 (ABP55149.1): hypothetical protein
- Strop_2706 (ABP55150.1): Wyosine base formation
- Strop_2707 (ABP55151.1): hypothetical protein
- Strop_2708 (ABP55152.1): Acyl-CoA dehydrogenase, type 2, C-terminal domain. predicted role: biosynthetic, additional; domains Acyl-CoA_dh_N
- Strop_2709 (ABP55153.1): hypothetical protein
- Strop_2710 (ABP55154.1): monooxygenase, FAD-binding. predicted role: biosynthetic, additional
- Strop_2711 (ABP55155.1): Epoxide hydrolase domain protein. predicted role: biosynthetic, additional; domains PF00561
- Strop_2712 (ABP55156.1): luciferase family protein. predicted role: other
- Strop_2713 (ABP55157.1): 4-hydroxyphenylacetate 3-hydroxylase
- Strop_2714 (ABP55158.1): Sigma-70, region 4 type 2. predicted role: regulatory
- Strop_2715 (ABP55159.1): DGPFAETKE family protein
- Strop_2716 (ABP55160.1): hypothetical protein
- Strop_2717 (ABP55161.1): hypothetical protein
- Strop_2718 (ABP55162.1): major facilitator superfamily MFS_1. predicted role: transport
- Strop_2719 (ABP55163.1): DGPFAETKE family protein
- Strop_2720 (ABP55164.1): Acyl-CoA dehydrogenase, type 2, C-terminal domain. predicted role: biosynthetic, additional
- Strop_2721 (ABP55165.1): condensation domain protein. predicted role: biosynthetic, additional; domain order Condensation_LCL
- Strop_2722 (ABP55166.1): hypothetical protein. predicted role: biosynthetic, additional
- Strop_2723 (ABP55167.1): Alcohol dehydrogenase GroES domain protein. predicted role: biosynthetic, additional; domain order PKS_ER
- Strop_2724 (ABP55168.1): cytochrome P450. predicted role: biosynthetic, additional; domains p450
- Strop_2725 (ABP55169.1): amino acid adenylation domain. predicted role: biosynthetic; domain order AMP-binding - PCP
- Strop_2726 (ABP55170.1): MbtH domain protein. predicted role: biosynthetic, additional
- Strop_2727 (ABP55171.1): 4-hydroxyphenylpyruvate dioxygenase. EC 1.13.11.27
- Strop_2728 (ABP55172.1): hypothetical protein
- Strop_2729 (ABP55173.1): hypothetical protein
- Strop_2730 (ABP55174.1): hypothetical protein. predicted role: other
- Strop_2731 (ABP55175.1): FAD linked oxidase domain protein. predicted role: biosynthetic, additional
- Strop_2732 (ABP55176.1): hypothetical protein
- Strop_2733 (ABP55177.1): Methyltransferase type 11. predicted role: biosynthetic, additional
- Strop_2734 (ABP55178.1): hypothetical protein
- Strop_2735 (ABP55179.1): major facilitator superfamily MFS_1. predicted role: transport
- Strop_2736 (ABP55180.1): protein of unknown function DUF899, thioredoxin family protein
- Strop_2737 (ABP55181.1): transcriptional activator domain. predicted role: regulatory

Assembly line
Module 1 on Strop_2697 (PKS modular): ketosynthase - acyltransferase - ketoreductase. iterative

References: PMID 18232689

This cluster makes sporolide A, sporolide B (MIBiG BGC0000150).

Compounds
- sporolide A: C24H23ClO12, 538.0878 Da; SMILES [H]C12OC11C(=O)C(C)=C3OC45C(O)C6=C(C(Cl)=C(C=C6)[C@@]([H])(O)COC(=O)[C@]1([H])OC)C4(OC23O)C([H])(O)CC5([H])O
- sporolide B: C24H23ClO12, 538.0878 Da; SMILES [H][C@@]12O[C@@]11[C@@H](OC)C(=O)OC[C@H](O)C3=CC(Cl)=C4[C@@H](O)[C@]56OC(=C(C)C1=O)[C@@]2(O)O[C@]5([C@H](O)C[C@H]6O)C4=C3; database ids npatlas:NPA07130